(S)-3-Hydroxy-2-methyl-propanoyl-CoA = 2-Methylprop-2-enoyl-CoA + H2O ( Valine,Leucine and Isoleucine degradation )

Organism: Homo sapiens
Source: INOH (Pathway Commons 12) MI0036905

Steps:

1. Lyase process
Equation: 2-Methylprop-2-enoyl-CoA + H2O <=> (S)-3-Hydroxy-2-methyl-propanoyl-CoA
Compartment: cell
Catalyst: HADHA | ECHS1 | EHHADH
Where:
  2-Methylprop-2-enoyl-CoA = methacrylyl-CoA
  (S)-3-Hydroxy-2-methyl-propanoyl-CoA = (S)-3-hydroxyisobutyryl-CoA
Follows, from another pathway: 2-Methyl-propanoyl-CoA + Acceptor = 2-Methylprop-2-enoyl-CoA + Reduced acceptor ( Valine,Leucine and Isoleucine degradation )

Members (3): ECHS1, EHHADH, HADHA